Murein Recycling in Plasmodium berghei
Subsystem of iAM_Pb448, a genome-scale metabolic model of Plasmodium berghei. It holds 1 reaction.
The model file names no subsystems; reactions are grouped by the subsystem or pathway that their identifiers have in BiGG, VMH, KEGG or MetaCyc, so a group may be only a fragment of its pathway.

1. N-acetylglucosamine kinase, EC 2.7.1.59
   N-Acetyl-D-glucosamine + ATP => N-Acetyl-D-glucosamine 6-phosphate + ADP + H+  (cytosol)